Betaine biosynthesis via choline pathway in Burkholderia pseudomallei (strain 668)

Class: Amine and polyamine biosynthesis

Regulator: HTH-type transcriptional regulator BetI, gene betI (BURPS668_A1923), UniProt A3NKP7
  Function: Repressor involved in the biosynthesis of the osmoprotectant glycine betaine. It represses transcription of the choline transporter BetT and the genes of BetAB involved in the synthesis of glycine betaine (By similarity).

Sub-pathway: betaine from betaine aldehyde
Step 1 of 1: Betaine aldehyde dehydrogenase, gene betB (BURPS668_A1924), UniProt A3NKP8, EC 1.2.1.8
  betaine aldehyde + NAD(+) + H2O => glycine betaine + NADH + 2 H(+) [RHEA:15305]
  Cofactors: K(+)
  Function: Involved in the biosynthesis of the osmoprotectant glycine betaine. Catalyzes the irreversible oxidation of betaine aldehyde to the corresponding acid.
  Evidence for the pathway: by sequence model
